bismuth tripotassium dicitrate
Rattus norvegicus, Comparative Toxicogenomics Database, MeSH C002791

Bismuth tripotassium dicitrate results in increased expression of mRNA:
- Ak1, Akr1b1, Akr7a3, Aldh1l1, Arg1, Atf3, Bcat1, Bhlhe40, Bnip3, Ccl2, Ccl4, Ccr1, Cd244, Clic4, Comt, Coro1a, Ctsl, Cxcl2, Cyth1, Dcn, Dusp5, Egr1, Eno1, Eno2, Fabp5, Fxyd2, Gabrr2, Gapdh, Gch1, Gclc, Gclm, Gdf15, Gk, Gnao1, Gsta2, Gstp1, Hk2, Hmox1, Hpse, HSP40, Hspa1b, Id1, Id3, Il1b, Junb, Lasp1, Ldha, Marcks, Met, Mif, Mmp12, Mmp9, Mt1a, Nfkbia, Ninj1, Nqo1, Osgin1, Pc, Pdk1, Pfkl, Pkm, Pls3, Pnrc1, Prdx6, Sdc4, Slc16a3, Slc23a2, Slc2a1, Slc6a8, Spp1, Sqstm1, Star, Sts, Sv2b, Tgm2, Thbd, Trhr, Trib3, Vdac1, Zwint (PMID 15912405)

Bismuth tripotassium dicitrate results in decreased expression of mRNA:
- A1cf, Acvr2b, Ahsg, Aipl1, Amph, Atp1a2, Atxn1, Bet1l, Cd5, Cdh17, Ceacam9, Cep170, Clcn5, Clec10a, Clu, Coq7, Cp, Des, Edn1, F3, Gamt, Gata3, Ghr, Gpc1, Hapln2, Hcn3, Hmmr, Icos, Itpkb, Kcnab1, Kitlg, Klf9, Klk1b3, Lgals1, Me1, Mmp9, Myt1l, Ndrg4, Neu1, Nxph4, Pax4, Pcbd1, Pgap2, Podxl, Ptgr1, Ptgs1, Rbp2, Rt1-ec2, Rwdd3, Selenow, Slc27a1, Slco1c1, Slco2b1, Stmn1, Sult1a1, Tgm2, Tle3, Trpm7, Ube2d2 (PMID 15912405)
